MNXR196347: 1-O-sinapoyl-beta-D-glucose:delphinidin-3-O-beta-D-glucoside 5-O-beta-D-glucosyltransferase

Reaction: 1-O-(trans-sinapoyl)-beta-D-glucose (MNXM1106720) + Mirtillin (MNXM1368205) = Delphin (MNXM1371156) + H(+) (MNXM1) + (E)-sinapate (MNXM726760)
Mass and charge balanced.
Compounds:
- 1-O-(trans-sinapoyl)-beta-D-glucose (MNXM1106720; chebi:16546), C17H22O10, charge 0, SMILES COC1=CC(/C=C/C(=O)O[C@@H]2O[C@H](CO)[C@@H](O)[C@H](O)[C@H]2O)=CC(OC)=C1O
- Mirtillin (MNXM1368205; seedM:cpd08920), C21H20O12, charge 0, SMILES O=C1C=C(O)C=C2OC(C3=CC(O)=C(O)C(O)=C3)=C(O[C@@H]3O[C@H](CO)[C@@H](O)[C@H](O)[C@H]3O)C=C12
- Delphin (MNXM1371156; seedM:cpd15028), C27H30O17, charge 0, SMILES O=C1C=C2OC(C3=CC(O)=C(O)C(O)=C3)=C(O[C@@H]3O[C@H](CO)[C@@H](O)[C@H](O)[C@H]3O)C=C2C(O[C@@H]2O[C@H](CO)[C@@H](O)[C@H](O)[C@H]2O)=C1
- H(+) (MNXM1; mnx:PROTON), H, charge 1, SMILES [H+]
- (E)-sinapate (MNXM726760; chebi:30023), C11H11O5, charge -1, SMILES COC1=CC(/C=C/C(=O)[O-])=CC(OC)=C1O

The same reaction in each source database:
- ModelSEED rxn40139 (1-O-sinapoyl-beta-D-glucose:delphinidin-3-O-beta-D-glucoside 5-O-beta-D-glucosyltransferase): 1-O-Sinapoyl-beta-D-glucose + Mirtillin = H+ + Sinapate + Delphin
